# Mycosinol
KEGG compound C08455
Also called: (2E)-2-Hexa-2,4-diynylidene-1,6-dioxaspiro(4.4)nona-3,7-dien-9-ol

## Properties
- Formula: C13H10O3
- Exact mass: 214.0630
- Mol weight: 214.22

## Cross-references
- CAS: 111768-19-5
- PubChem: 10648
- ChEBI: 7038
- KNApSAcK: C00001289
- NIKKAJI: J2.378.051H
